Relations of Homo sapiens KCNK3 in HumanCyc, through Pathway Commons
Pathway Commons derived these pairs by rule from the database's reactions. Any PMIDs belong to those reactions, and may not test the pair.

KCNK3 catalyses a step that follows the step catalysed by SLC24A1.
KCNK3 catalyses a step that precedes the step catalysed by SLC24A1.
KCNK3 controls transport of the chemical potassium(1+) [PMID 9023774, 9230439, 9452476, 9831708, 10025409, 10219239 and 51 more].